Schematic diagram on the mechanism of CaSR cardioprotection via attenuating high glucose-induced myocardial energy metabolism disorder
Calcium sensing receptor protects high glucose-induced energy metabolism disorder via blocking gp78-ubiquitin proteasome pathway. Yuehong Wang, et al. Cell Death Dis. 2017 May;8(5):e2799. PMC5520714, Figure 7

Schematic diagram on the mechanism of CaSR cardioprotection via attenuating high glucose-induced myocardial energy metabolism disorder. The downregulation of CaSR expression in cardiomyocytes induced by HG have a crucial role in myocardial energy metabolism disorder. The decreased CaSR expression causes upregulation of gp78 expression and activation of the ubiquitin proteasome system, which then degrades Mfn1, Mfn2, respiratory chain complex protein, Cx43, N-cadherin and β-catenin protein, and results in the decrease of ATP synthesis and the increase of ATP leakage through damaged gap junction. Therefore, CaSR agonists are expected to be a new target for the prevention and treatment of DCM

Automatic matches of the figure's words to Homo sapiens gene names (unchecked): GJA1, CASR, MFN2, RASA1
